E3 ubiquitin ligase: dRNF34 (uncharacterized protein)
Species: Drosophila melanogaster
Database: UbiBrowser, known E3 ligase substrates
Description: E3 family: RING

Substrates (1):
- srl (spargel): RNF34 modulates the mitochondrial biogenesis and exercise capacity in muscle and lipid metabolism through ubiquitination of PGC-1 in Drosophila.; PMID 30247505
